FBXO21: innate immunity interactions
Curated in InnateDB. Organism: Homo sapiens.

CUL1 physically associates with FBXO21 (physical association). anti tag coimmunoprecipitation, epithelial cell, embryonic kidney cell line, PMID 21145461